Possible Homo sapiens genes, matched automatically to the figure's text: B2M, LAG3, EGFR, KRAS, STK11, BRAF, ICAM1, STAT3, MTOR, CDKN2A, MTAP

Caption: Mechanisms of NSCLC immunotherapy resistance. In primary resistance mechanism, KRAS/STK11 co-mutation is the main genomic driver of primary ICI resistance, which reduces lymphocyte infiltration and PD-L1 expression. EGFR is the upstream signaling pathway of KRAS. When EGFR is activated, ILT4 levels rise, which increases the recruitment of M2-TAMs and inhibits immune function. EGFR mutant tumor cells inhibit T cell proliferation and associated functions and exhibit a significant increase in resistance to T cell-mediated killing. In contrast to EGFR WT NSCLC, EGFR mutant tumor cells express a higher level of CD73, and the LAG-3 receptor expressed on T cells is notably upregulated following TKI treatment. At the same time, circ-CPA4 regulates the growth, migration, dryness, and drug resistance of NSCLC cells through the let-7 miRNA/PD-L1 axis. Exhausted MAIT cells produced high levels of IL-17A, which was associated with a poor prognosis. The loss of chromosome 9p21 is associated with primary resistance to ICI and CDKN2A, and MTAP deletions account for about 9.2%. IL-6 can activate the JAK1/STAT3 pathway to enhance PD-L1 expression. The level of IL-6 is negatively correlated with CD8+ T cells. VEGF can induce M2 macrophages to enhance the immunosuppressive effect. The overexpression of xCT in TAMs participates in the regulation of the TME, which can promote M2 polarization and inhibit immunity. Mitochondria produce ROS, promote oxidative stress, and immunosuppressive components combine with tumor acidity to maintain tumor growth and block antitumor immune response. In addition, the B2M deletion of HLA-I complex is also associated with immune escape. Figure was created with Biorender.com. NSCLC: Non-small cell lung cancer; KRAS: Kirsten rat sarcoma viral oncogene homolog; STK11: serine/threonine kinase 11; ICI: immune checkpoint inhibitor; PD-L1: programmed cell death-ligand 1; EGFR: epidermal growth factor receptor; ILT4: immunoglobulin-like transcript 4; M2-TAMs: M2 tumor-associated macrophages; WT: wild-type; LAG-3: lymphocyte activation gene-3; TKI: tyrosine kinase inhibitor; MAIT: mucosal-associated invariant T; MTAP: methylthioadenosine phosphorylase; IL-6: interleukin- 6; JAK1: Janus kinase 1; STAT3: signal transducer and activator of transcription 3; VEGF: vascular endothelial growth factor; TME: tumor microenvironment; ROS: reactive oxygen species; HLA-I: human leukocyte antigen-I; M2 Mø: M2 macrophages; P13K: phosphatidylinositol-3-kinase; AKT: protein kinase B; mTOR: mammalian target of rapamycin; ICAM1: intercellular cell adhesion molecule-1
Paper: Role of the TME in immune checkpoint blockade resistance of non-small cell lung cancer. Yuening Dai, et al. Cancer Drug Resist. 2024;7(NA). PMC11724356, F2
Pathway figure: NSCLC immunotherapy resistance
